MNXR179262: Undecaprenyl phosphate 4-amino-4-deoxy L-arabinose synthase

Reaction: UDP + Undecaprenyl phosphate-4-amino-4-deoxy-L-arabinose = di-trans,octa-cis-undecaprenyl phosphate + UDP-4-amino-4-deoxy-beta-L-arabinose
Mass and charge balanced.
Compounds:
- UDP (MNXM1102128; chebi:58223), C9H11N2O12P2, charge -3, SMILES O=C1C=CN([C@@H]2O[C@H](COP(=O)([O-])OP(=O)([O-])[O-])[C@@H](O)[C@H]2O)C(=O)N1
- Undecaprenyl phosphate-4-amino-4-deoxy-L-arabinose (MNXM90891; biggM:uLa4n), C60H100NO7P, charge 0, SMILES CC(C)=CCCC(C)=CCCC(C)=CCCC(C)=CCCC(C)=CCCC(C)=CCCC(C)=CCCC(C)=CCCC(C)=CCCC(C)=CCCC(C)=CCOP(=O)([O-])OC1OCC([NH3+])C(O)C1O
- di-trans,octa-cis-undecaprenyl phosphate (MNXM1372532; chebi:60392), C55H89O4P, charge -2, SMILES CC(C)=CCC/C(C)=C/CC/C(C)=C/CC/C(C)=C\CC/C(C)=C\CC/C(C)=C\CC/C(C)=C\CC/C(C)=C\CC/C(C)=C\CC/C(C)=C\CC/C(C)=C\COP(=O)([O-])[O-]
- UDP-4-amino-4-deoxy-beta-L-arabinose (MNXM1786; chebi:58708), C14H22N3O15P2, charge -1, SMILES [NH3+][C@H]1CO[C@H](OP(=O)([O-])OP(=O)([O-])OC[C@H]2O[C@@H](N3C=CC(=O)NC3=O)[C@H](O)[C@@H]2O)[C@H](O)[C@H]1O

The same reaction in each source database:
- ModelSEED rxn30539 (Undecaprenyl phosphate 4-amino-4-deoxy L-arabinose synthase; UDPARAT): H+ + UDP-L-Ara4N + di-trans,poly-cis-Undecaprenyl phosphate = UDP + undecaprenyl phosphate-4-amino-4-deoxy-L-arabinose
